Organism: Streptococcus pneumoniae serotype 4 (strain ATCC BAA-334 / TIGR4)

Member: Pyridoxal 5'-phosphate synthase subunit PdxS, gene pdxS (SP_1468), UniProt Q97PX2, EC 4.3.3.6
  aldehydo-D-ribose 5-phosphate + D-glyceraldehyde 3-phosphate + L-glutamine = pyridoxal 5'-phosphate + L-glutamate + phosphate + 3 H2O + H(+) [RHEA:31507]
  Evidence for the pathway: by sequence model
Member: Pyridoxal 5'-phosphate synthase subunit PdxT, gene pdxT (SP_1467), UniProt Q97PX3, EC 4.3.3.6, 3.5.1.2
  aldehydo-D-ribose 5-phosphate + D-glyceraldehyde 3-phosphate + L-glutamine = pyridoxal 5'-phosphate + L-glutamate + phosphate + 3 H2O + H(+) [RHEA:31507]
  L-glutamine + H2O = L-glutamate + NH4(+) [RHEA:15889]
  Evidence for the pathway: by sequence model

Pathway: pyridoxal 5'-phosphate biosynthesis (cofactor biosynthesis) in Streptococcus pneumoniae serotype 4 (strain ATCC BAA-334 / TIGR4).
